Possible Homo sapiens genes, matched automatically to the figure's text: IGF1R, APP, PI3, IRS4, IRS1, IRS2, PTEN, PDK1, PDK2, GSK3B
Possible Mus musculus genes, matched automatically to the figure's text: App, Irs4, Irs1, Irs3, Irs2, Pten, Pdk1, Pdk2, Gsk3b

Caption: Central IR/IGF-1 signaling. Binding of insulin and IGF-1 to their receptors leads to autophosphorylation of the β-subunits of the IR or IGF-1R, recruitment of IRS-1/-2, and subsequently activation of mainly two pathways the PI3 kinase pathway and the MAP kinase cascade. The PI3 kinase pathway activates Akt which inhibits GSK-3β. Akt-mediated FoxO1 phosphorylation results in binding of the regulatory protein 14-3-3 and nuclear exclusion of FoxO1. Abbreviations: IR, insulin receptor; IGF-1R, insulin-like growth factor-1 receptor; IRS, insulin receptor substrate; PI3K, PI3 kinase; FoxO1, forkhead-box protein O1; PDK, phosphatidylinositide-dependent kinase; p110/p85, catalytic/regulatory subunit of PI3K; PI3,4P, phosphatidylinositide 3,4-diphosphate; PI3,4,5P, phosphatidylinositide 3,4,5-triphosphate; PTEN, phosphatase and tensin homolog deleted on chromosome ten; 14-3-3, regulatory protein 14-3-3; PP2A, protein phosphatase 2A.
Paper: The Role of Insulin and Insulin-Like Growth Factor-1/FoxO-Mediated Transcription for the Pathogenesis of Obesity-Associated Dementia. Lorna Moll, et al. Curr Gerontol Geriatr Res. 2012;2012:384094. PMC3359655, F1
Pathway figure: Central IR/IGF-1 signaling
